RHEA:35143: 2,4,6-trihydroxybenzophenone synthase

Enzyme classification: EC 2.3.1.220, 2,4,6-trihydroxybenzophenone synthase
Equation: benzoyl-CoA + 3 malonyl-CoA + 2 H(+) = 2,4,6-trihydroxybenzophenone + 3 CO2 + 4 CoA
Left side:
- benzoyl-CoA [benzoyl-CoA(4−)]: CHEBI:57369; formula C28H36N7O17P3S, charge -4; SMILES CC(C)(COP(=O)([O-])OP(=O)([O-])OC[C@H]1O[C@@H](n2cnc3c(N)ncnc32)[C@H](O)[C@@H]1OP(=O)([O-])[O-])[C@@H](O)C(=O)NCCC(=O)NCCSC(=O)c1ccccc1
- 3 x malonyl-CoA [malonyl-CoA(5−)]: CHEBI:57384; formula C24H33N7O19P3S, charge -5; SMILES CC(C)(COP(=O)([O-])OP(=O)([O-])OC[C@H]1O[C@@H](n2cnc3c(N)ncnc32)[C@H](O)[C@@H]1OP(=O)([O-])[O-])[C@@H](O)C(=O)NCCC(=O)NCCSC(=O)CC(=O)[O-]
- 2 x H(+) [hydron]: CHEBI:15378; formula H, charge 1; SMILES [H+]
Right side:
- 2,4,6-trihydroxybenzophenone [2,4,6-trihydroxybenzophenone(1−)]: CHEBI:77765; formula C13H9O4, charge -1; SMILES O=C(c1ccccc1)c1c([O-])cc(O)cc1O
- 3 x CO2 [carbon dioxide]: CHEBI:16526; formula CO2, charge 0; SMILES O=C=O
- 4 x CoA [coenzyme A(4−)]: CHEBI:57287; formula C21H32N7O16P3S, charge -4; SMILES CC(C)(COP(=O)([O-])OP(=O)([O-])OC[C@H]1O[C@@H](n2cnc3c(N)ncnc32)[C@H](O)[C@@H]1OP(=O)([O-])[O-])[C@@H](O)C(=O)NCCC(=O)NCCS
Reaction SMILES (left to right): CC(C)(COP(=O)([O-])OP(=O)([O-])OC[C@H]1O[C@@H](N2C=NC3=C2N=CN=C3N)[C@H](O)[C@@H]1OP(=O)([O-])[O-])[C@@H](O)C(=O)NCCC(=O)NCCSC(=O)C1=CC=CC=C1.CC(C)(COP(=O)([O-])OP(=O)([O-])OC[C@H]1O[C@@H](N2C=NC3=C2N=CN=C3N)[C@H](O)[C@@H]1OP(=O)([O-])[O-])[C@@H](O)C(=O)NCCC(=O)NCCSC(=O)CC(=O)[O-].CC(C)(COP(=O)([O-])OP(=O)([O-])OC[C@H]1O[C@@H](N2C=NC3=C2N=CN=C3N)[C@H](O)[C@@H]1OP(=O)([O-])[O-])[C@@H](O)C(=O)NCCC(=O)NCCSC(=O)CC(=O)[O-].CC(C)(COP(=O)([O-])OP(=O)([O-])OC[C@H]1O[C@@H](N2C=NC3=C2N=CN=C3N)[C@H](O)[C@@H]1OP(=O)([O-])[O-])[C@@H](O)C(=O)NCCC(=O)NCCSC(=O)CC(=O)[O-].[H+].[H+]>>O=C(C1=CC=CC=C1)C1=C([O-])C=C(O)C=C1O.O=C=O.O=C=O.O=C=O.CC(C)(COP(=O)([O-])OP(=O)([O-])OC[C@H]1O[C@@H](N2C=NC3=C2N=CN=C3N)[C@H](O)[C@@H]1OP(=O)([O-])[O-])[C@@H](O)C(=O)NCCC(=O)NCCS.CC(C)(COP(=O)([O-])OP(=O)([O-])OC[C@H]1O[C@@H](N2C=NC3=C2N=CN=C3N)[C@H](O)[C@@H]1OP(=O)([O-])[O-])[C@@H](O)C(=O)NCCC(=O)NCCS.CC(C)(COP(=O)([O-])OP(=O)([O-])OC[C@H]1O[C@@H](N2C=NC3=C2N=CN=C3N)[C@H](O)[C@@H]1OP(=O)([O-])[O-])[C@@H](O)C(=O)NCCC(=O)NCCS.CC(C)(COP(=O)([O-])OP(=O)([O-])OC[C@H]1O[C@@H](N2C=NC3=C2N=CN=C3N)[C@H](O)[C@@H]1OP(=O)([O-])[O-])[C@@H](O)C(=O)NCCC(=O)NCCS
Status: approved, chemically balanced.
Gene Ontology function: GO:0102735 trihydroxybenzophenone synthase activity
Cross-references: MetaCyc RXN-7481; KEGG R02447

Enzymes curated in Swiss-Prot (2 proteins, 2 organisms):
- Garcinia mangostana (Mangosteen): BPS, 2,4,6-trihydroxybenzophenone synthase (L7NCQ3; experimental; PMID:22390826)
- Hypericum androsaemum (Tutsan): BPS, 2,4,6-trihydroxybenzophenone synthase (Q8SAS8; experimental; PMID:12795704, PMID:19710020, PMID:9459298)

Literature: PMID:19710020, PMID:22390826, PMID:9459298
